# deoxycytidine kinase
EC 2.7.1.74
Class: Transferases > Transferring phosphorus-containing groups > Phosphotransferases with an alcohol group as acceptor
Systematic name: NTP:deoxycytidine 5'-phosphotransferase
Also called: deoxycytidine kinase (phosphorylating); 2'-deoxycytidine kinase; Ara-C kinase; arabinofuranosylcytosine kinase; deoxycytidine-cytidine kinase

Reaction:
- NTP + deoxycytidine = NDP + dCMP

Reactions in KEGG:
- ATP + Deoxycytidine <=> ADP + dCMP (R01666)
- ATP + Adenosine <=> ADP + AMP (R00185)
- Nucleoside triphosphate + Deoxycytidine <=> NDP + dCMP (R02321)

Substrates:
- NTP; deoxycytidine

Products:
- NDP; dCMP

Pathways:
- Pyrimidine metabolism (map00240)
- Metabolic pathways (map01100)

Comment:
- Cytosine arabinoside can act as acceptor; all natural nucleoside triphosphates (except dCTP) can act as donors.

Orthologs:
- deoxyadenosine/deoxycytidine kinase (dck, K15519)
- deoxycitidine/deoxyadenosine/deoxyguanosine kinase (DCK, K00893): human DCK

History:
- EC 2.7.1.74 created 1972

References:
- Durham JP and Ives DH. Deoxycytidine kinase. II. Purification and general properties of the calf thymus enzyme. J Biol Chem 245:2276-84 (1970) PMID:5442271
- Ives DH and Durham JP. Deoxycytidine kinase. 3. Kinetics and allosteric regulation of the calf thymus enzyme. J Biol Chem 245:2285-94 (1970) PMID:5462538
- Kessel D. Properties of deoxycytidine kinase partially purified from L1210 cells. J Biol Chem 243:4739-44 (1968) PMID:5687717
- Momparler RL and Fischer GA. Mammalian deoxynucleoside kinase. I. Deoxycytidine kinase: purification, properties, and kinetic studies with cytosine arabinoside. J Biol Chem 243:4298-304 (1968) PMID:5684726
